Ethanol NMDA Antagonist Action Pathway (SMP0126453)

Organism: Homo sapiens
Category: Drug Action

Proteins
Glutamate [NMDA] receptor subunit epsilon-1 (GRIN2A, Q12879); Glutamate [NMDA] receptor subunit epsilon-2 (GRIN2B, Q13224); Glutamate [NMDA] receptor subunit 3A (GRIN3A, Q8TCU5); Vesicular glutamate transporter 3 (SLC17A8, Q8NDX2); Voltage-dependent P/Q-type calcium channel subunit alpha-1A (CACNA1A, O00555); Glutaminase kidney isoform, mitochondrial (GLS, O94925)

Compounds and other labels in the diagram
Ammonia; Calcium; Ethanol; L-Glutamic acid; L-Glutamine; Water

Summary
Ethanol, commonly seen in the form of various alcohols as well as hand sanitizer, is a drug that is injected intrathecally. Ethanol's effects are mainly seen in the brain where it binds to many receptors. The main effects are seen by the binding to GABA receptors, glycine receptors, and glutamate receptors. Glutamate is synthesized from glutamine in either the neuron or glial cells nearby. It is stored as glutamine in the glial cells until it is required. Once released it normally activates glutamate NMDA receptors, however, ethanol binds to NMDA receptors subunit 3A and prevents glutamate from binding to the NDMA receptor on the epsilon-2 subunit. This prevents the calcium channel from opening and allowing calcium into to the post-synaptic neuron. With calcium unable to enter the neuron, the neuron cannot depolarize which stops the signal or makes it much more difficult to get a signal through the neurons. Glutamate NMDA receptors are mainly located in the hippocampus where they are essential in memories and memory storage. In preventing their depolarization, ethanol prevents the creation and storage of memories.

References
PMID 21289476, PMID 29126136, PMID 17139284, PMID 21163614, PMID 21499247, PMID 23933819, PMID 24504326, PMID 25864721, PMID 8406025, PMID 7679115, PMID 9037519, PMID 16625196